MIR4472-2 (Homo sapiens): relations recorded in Comparative Toxicogenomics Database

MIR4472-2 is affected by chromium(6+) [PMID 35101437].